NINL: pathway-derived functional interactions
Reactome functional interaction network. Organism: Homo sapiens.

NINL acts on [catalysis] RAB8A.
NINL is acted on by [activation, catalysis, same complex, shared input] PLK1.
NINL is acted on by [activation] SEPTIN2.
NINL is functionally linked, without direction, to [same complex, shared input] AHI1, AJUBA, B9D1, B9D2, BORA, C2CD3, CC2D2A, CEP164, CEP83, CEP89, FBF1, HMMR, MARK4, MKS1, MZT1, MZT2A, MZT2B, NEDD1, NME7, NPHP1, NPHP4, NUMA1, RAB11A, RAB3IP, RPGRIP1L, SCLT1, TCTN1, TCTN2, TCTN3, TMEM216, TMEM67, TPX2, TTBK2, TUBG1, TUBG2, TUBGCP2, TUBGCP3, TUBGCP4, TUBGCP5, TUBGCP6.
NINL is functionally linked, without direction, to [same complex] ACTR1A, AKAP9, ALMS1, AURKA, CCP110, CDK1, CDK5RAP2, CEP131, CEP135, CEP152, CEP162, CEP192, CEP250, CEP290, CEP41, CEP43, CEP57, CEP63, CEP70, CEP72, CEP76, CEP78, CEP97, CETN2, CKAP5, CLASP1, CNTRL, CPAP, CSNK1D, CSNK1E, DCTN1, DCTN2, DCTN3, DYNC1H1, DYNC1I2, DYNLL1, HAUS1, HAUS2, HAUS3, HAUS4, HAUS5, HAUS6, HAUS7, HAUS8, HSP90AA1, IQCB1, KIF24, MAPRE1, NDE1, NEK2, ODF2, OFD1, PAFAH1B1, PCM1, PCNT, PLK4, PPP2R1A, PRKACA, PRKAR2B, SDCCAG8, SFI1, SSNA1, TUBA1A, TUBA4A, TUBB, TUBB4A, TUBB4B, YWHAE, YWHAG.